Curated chemical-gene interactions, Comparative Toxicogenomics Database
Organism: Danio rerio

The compound results in decreased expression of mRNA:
- a2m2e, aldob, apoa2, bhmt, c3a.1, ctrb.1, diabloa, f13a1a.1, fetub, fga, fgb, fgg, fn1b, map2k1, map2k2a, nr1d1, pck2, rasgrf1 (PMID 30315675)
- hsd3b2, pparaa, thraa (PMID 24642098)

The compound results in increased expression of mRNA:
- arrb1, braf, gna11a, gnas, itpr1b, mapk1, mapk3, mgst1.1, mkrn4, nr1d4b, rap1aa, src (PMID 30315675)
- ahr1a, arnt2, cyp1a, gstp1.2, ugt1a1 (PMID 24642098)

Compound: benazol P (MeSH C033674)
